phenolic malonylglucosides biosynthesis (MetaCyc pathway; reactions matched in BKMS-react)

1. UDPglucose + alpha-naphthol = UDP + alpha-naphthyl beta-D-glucoside
   enzyme: flavonol 7-O-beta-glucosyltransferase (EC 2.4.1.237) [Arabidopsis thaliana UGT71C1, UGT71C4, UGT73B2, UGT74F1, UGT76E12, UGT89B1]; phenol beta-glucosyltransferase (EC 2.4.1.35); acylphloroglucinol glucosyltransferase (EC 2.4.1.358); flavonol 3-O-glucosyltransferase (EC 2.4.1.91) [Arabidopsis thaliana UGT71B1, UGT71C1, UGT71C4, UGT71D1, UGT73B3, UGT73B4, UGT73B5, UGT78D2, UGT76E12, UGT89B1]
   note: natural substrates
   ids: MetaCyc RXN-12698; BRENDA BS322699
2. UDP-glucose + beta-naphthol = UDP + 2-naphthyl-beta-D-glucopyranoside
   enzyme: hydroquinone glucosyltransferase (EC 2.4.1.218) [Arabidopsis thaliana UGT72B1]; flavonol 7-O-beta-glucosyltransferase (EC 2.4.1.237) [Arabidopsis thaliana UGT71C1, UGT71C4, UGT73B2, UGT74F1, UGT76E12, UGT89B1]; phenol beta-glucosyltransferase (EC 2.4.1.35); acylphloroglucinol glucosyltransferase (EC 2.4.1.358); flavonol 3-O-glucosyltransferase (EC 2.4.1.91) [Arabidopsis thaliana UGT71B1, UGT71C1, UGT71C4, UGT71D1, UGT73B3, UGT73B4, UGT73B5, UGT78D2, UGT76E12, UGT89B1]
   note: natural substrates
   ids: MetaCyc RXN-12696; BRENDA BS378009
3. 2-naphthol glucoside + malonyl-CoA = 2-naphthol 6'-O-malonylglucoside + coenzyme A
   enzyme:  (EC 2.3.1)
   note: natural substrates
   ids: MetaCyc RXN-12695
4. 1-naphthol glucoside + malonyl-CoA = 1-naphthol 6'-O-malonylglucoside + coenzyme A
   enzyme:  (EC 2.3.1)
   note: natural substrates
   ids: MetaCyc RXN-12697
5. 4-methylumbelliferyl glucoside + malonyl-CoA = 4-methylumbelliferone 6'-O-malonylglucoside + coenzyme A
   enzyme:  (EC 2.3.1)
   note: natural substrates
   ids: MetaCyc RXN-12699
Gene names in square brackets are Swiss-Prot proteins with that EC number.